# lemur tyrosine kinase 1
KEGG ortholog K17480
Symbol: AATK, LMTK1
EC: 2.7.10.1

Functional classification:
* KEGG Orthology (KO) > Brite Hierarchies > Protein families: metabolism > Protein kinases
* KEGG Orthology (KO) > Brite Hierarchies > Protein families: metabolism > Protein phosphatases and associated proteins
* Enzymes > 2. Transferases > 2.7  Transferring phosphorus-containing groups > 2.7.10  Protein-tyrosine kinases > 2.7.10.1  receptor protein-tyrosine kinase
* Protein kinases > Receptor tyrosine kinases (RTK) > LMR family [OT]
* Protein phosphatases and associated proteins > Protein serine/threonine phosphatases > Phosphoprotein phosphatases (PPPs) > Protein phosphatase-1 > PP1-interacting proteins (PIPs)

Genes in model organisms:
* Homo sapiens (human): LMTK1
* Mus musculus (house mouse): Aatk
* Rattus norvegicus (rat): Aatk
* Danio rerio (zebrafish): lmtka, lmtkb

References:
* Raghunath M et al. A novel kinase, AATYK induces and promotes neuronal differentiation in a human neuroblastoma (SH-SY5Y) cell line. Brain Res Mol Brain Res 77:151-62 (2000) doi:10.1016/S0169-328X(00)00048-6
